Organism: Homo sapiens
Source: miRTarBase
Content: experimentally tested microRNA to target interactions; genes are those of the organism named

Weak evidence from HITS-CLIP, PMID 19536157 (3):
AP3B1, ARL6IP4, WDR33

Weak evidence from HITS-CLIP, PMID 23313552 (1):
- SFT2D2 (SFT2 domain containing 2)

Weak evidence from HITS-CLIP, PMID 23824327 (1):
ARIH2OS

Weak evidence from PAR-CLIP, PMID 22012620 (1):
- PLEKHG5 (pleckstrin homology and RhoGEF domain containing G5)

Weak evidence from PAR-CLIP, PMID 22100165 (1):
NBPF3

Weak evidence from PAR-CLIP, PMID 23446348 (1):
- E2F7 (E2F transcription factor 7)

Weak evidence from PAR-CLIP, PMID 27292025 (1):
UBBP4

microRNA: hsa-miR-4431
